Organism: Homo sapiens
Source: DisGeNet, disease

Members (3):
- IFNL3, NLRP3, SLC11A1

Category: Food Allergy